Ano2 (MGI:MGI:2387214)
GO-CAM causal activity model. Organism: Mus musculus.

Annotated activities:
- Ano2 has identical protein binding; input Ano2 [PMID 23576756]
- Ano2 has intracellularly calcium-gated chloride channel activity; occurs in fetal thymocyte [PMID 23532839]
- Ano2 has intracellularly calcium-gated chloride channel activity [PMID 20056604]
- Ano2 has intracellularly calcium-gated chloride channel activity; occurs in olfactory epithelium; occurs in olfactory receptor cell [PMID 21516098]
- Ano2 has intracellularly calcium-gated chloride channel activity; occurs in experimentally modified cell in vitro [PMID 23532839]
- Ano2 has intracellularly calcium-gated chloride channel activity; occurs in olfactory receptor cell; occurs in vomeronasal organ epithelium [PMID 21516098]
- Ano2 acts causally upstream of or within chloride transport [PMID 20056604]
- Ano2 acts causally upstream of or within chloride transport (occurs in fetal thymocyte) [PMID 23532839]
- Ano2 acts causally upstream of or within chloride transport (occurs in vomeronasal organ epithelium; occurs in olfactory receptor cell) [PMID 21516098]
- Ano2 acts causally upstream of or within chloride transport (occurs in olfactory receptor cell; occurs in olfactory epithelium) [PMID 21516098]
- Ano2 acts causally upstream of or within chloride transport (occurs in experimentally modified cell in vitro) [PMID 23532839]
- Ano2 has not phospholipid scramblase activity; occurs in experimentally modified cell in vitro [PMID 23532839]
- Ano2 has not phospholipid scramblase activity; occurs in fetal thymocyte [PMID 23532839]
- Ano2 has protein binding; input Ano1 [PMID 23576756]
Other statements:
- Ano2 (located in non-motile cilium (part of olfactory epithelium; part of ciliated olfactory receptor neuron)) [PMID 21516098]
- Ano2 (located in non-motile cilium (part of vomeronasal organ epithelium; part of olfactory receptor cell)) [PMID 21516098]
- Ano2 (located in plasma membrane) [PMID 20056604]